Triamcinolone Predicted Metabolism Pathway new (PW176153)

Organism: Homo sapiens
Category: Metabolic

Summary
Metabolites of Triamcinolone are predicted with biotransformer.

Proteins
Cytochrome P450 3A4 (CYP3A4, P08684)

Compounds and other labels in the diagram
Liver; Triamcinolone

References
PMID 35536252